Cadmium Chloride (part 27 of 32)
Homo sapiens, Comparative Toxicogenomics Database, MeSH D019256

- [Cadmium Chloride results in increased abundance of Cadmium] which results in increased expression of ZNF417 mRNA (PMID 35301059)
- [Cadmium Chloride results in increased abundance of Cadmium] which results in increased expression of ZNF44 mRNA (PMID 35301059)
- [Cadmium Chloride results in increased abundance of Cadmium] which results in increased expression of ZNF460 mRNA (PMID 35301059)
- [Cadmium Chloride results in increased abundance of Cadmium] which results in increased expression of ZNF486 mRNA (PMID 35301059)
- [Cadmium Chloride results in increased abundance of Cadmium] which results in increased expression of ZNF517 mRNA (PMID 35301059)
- [Cadmium Chloride results in increased abundance of Cadmium] which results in decreased expression of ZNF532 mRNA (PMID 35301059)
- [Cadmium Chloride results in increased abundance of Cadmium] which results in decreased expression of ZNF541 mRNA (PMID 35301059)
- [Cadmium Chloride results in increased abundance of Cadmium] which results in increased expression of ZNF547 mRNA (PMID 35301059)
- [Cadmium Chloride results in increased abundance of Cadmium] which results in increased expression of ZNF548 mRNA (PMID 35301059)
- [Cadmium Chloride results in increased abundance of Cadmium] which results in increased expression of ZNF557 mRNA (PMID 35301059)
- [Cadmium Chloride results in increased abundance of Cadmium] which results in increased expression of ZNF587 mRNA (PMID 35301059)
- [Cadmium Chloride results in increased abundance of Cadmium] which results in decreased expression of ZNF592 mRNA (PMID 35301059)
- [Cadmium Chloride results in increased abundance of Cadmium] which results in increased expression of ZNF610 mRNA (PMID 35301059)
- [Cadmium Chloride results in increased abundance of Cadmium] which results in increased expression of ZNF615 mRNA (PMID 35301059)
- [Cadmium Chloride results in increased abundance of Cadmium] which results in increased expression of ZNF627 mRNA (PMID 35301059)
- [Cadmium Chloride results in increased abundance of Cadmium] which results in decreased expression of ZNF652 mRNA (PMID 35301059)
- 2-bromopalmitate inhibits the reaction [[Cadmium Chloride results in increased abundance of Cadmium] which results in increased palmitoylation of ZNF670 protein] (PMID 38195004)
- [Cadmium Chloride results in increased abundance of Cadmium] which results in increased palmitoylation of ZNF670 protein (PMID 38195004)
- [Cadmium Chloride results in increased abundance of Cadmium] which results in increased expression of ZNF678 mRNA (PMID 35301059)
- [Cadmium Chloride results in increased abundance of Cadmium] which results in increased expression of ZNF680 mRNA (PMID 35301059)
- [Cadmium Chloride results in increased abundance of Cadmium] which results in increased expression of ZNF701 mRNA (PMID 35301059)
- [Cadmium Chloride results in increased abundance of Cadmium] which results in decreased expression of ZNF703 mRNA (PMID 35301059)
- [Cadmium Chloride results in increased abundance of Cadmium] which results in increased expression of ZNF721 mRNA (PMID 35301059)
- [Cadmium Chloride results in increased abundance of Cadmium] which results in increased expression of ZNF728 mRNA (PMID 35301059)
- [Cadmium Chloride results in increased abundance of Cadmium] which results in increased expression of ZNF766 mRNA (PMID 35301059)
- [Cadmium Chloride results in increased abundance of Cadmium] which results in increased expression of ZNF772 mRNA (PMID 35301059)
- [Cadmium Chloride results in increased abundance of Cadmium] which results in decreased expression of ZNF775 mRNA (PMID 35301059)
- [Cadmium Chloride results in increased abundance of Cadmium] which results in increased expression of ZNF780A mRNA (PMID 35301059)
- [Cadmium Chloride results in increased abundance of Cadmium] which results in increased expression of ZNF780B mRNA (PMID 35301059)
- [Cadmium Chloride results in increased abundance of Cadmium] which results in decreased expression of ZNF800 mRNA (PMID 35301059)
- 2-bromopalmitate inhibits the reaction [[Cadmium Chloride results in increased abundance of Cadmium] which results in increased palmitoylation of ZNF808 protein] (PMID 38195004)
- [Cadmium Chloride results in increased abundance of Cadmium] which results in increased palmitoylation of ZNF808 protein (PMID 38195004)
- [Cadmium Chloride results in increased abundance of Cadmium] which results in increased expression of ZNF81 mRNA (PMID 35301059)
- [Cadmium Chloride results in increased abundance of Cadmium] which results in decreased expression of ZNF827 mRNA (PMID 35301059)
- [Cadmium Chloride results in increased abundance of Cadmium] which results in decreased expression of ZNF831 mRNA (PMID 35301059)
- [Cadmium Chloride results in increased abundance of Cadmium] which results in increased expression of ZNF845 mRNA (PMID 35301059)
- [Cadmium Chloride results in increased abundance of Cadmium] which results in increased expression of ZNF846 mRNA (PMID 35301059)
- [Cadmium Chloride results in increased abundance of Cadmium] which results in increased expression of ZNF880 mRNA (PMID 35301059)
- [Cadmium Chloride results in increased abundance of Cadmium] which results in increased expression of ZNF888 mRNA (PMID 35301059)
- [Cadmium Chloride results in increased abundance of Cadmium] which results in increased expression of ZNG1C mRNA (PMID 35301059)
- [Cadmium Chloride results in increased abundance of Cadmium] which results in increased expression of ZNHIT3 mRNA (PMID 35301059)
- [Cadmium Chloride results in increased abundance of Cadmium] which results in decreased expression of ZPLD1 mRNA (PMID 35301059)
- [Cadmium Chloride results in increased abundance of Cadmium] which results in increased expression of ZSCAN29 mRNA (PMID 35301059)
- [Cadmium Chloride results in increased abundance of Cadmium] which results in decreased expression of ZSCAN4 mRNA (PMID 35301059)
- [Cadmium Chloride results in increased abundance of Cadmium] which results in increased expression of ZSCAN5A mRNA (PMID 35301059)
- [Cadmium Chloride results in increased abundance of Cadmium] which results in decreased expression of ZSWIM1 mRNA (PMID 35301059)
- [Cadmium Chloride results in increased abundance of Cadmium] which results in increased expression of ZSWIM3 mRNA (PMID 35301059)
- [Cadmium Chloride results in increased abundance of Cadmium] which results in decreased expression of ZSWIM6 mRNA (PMID 35301059)

Effects on cell and tissue processes:
- Cadmium Chloride results in decreased 5'-nucleotidase activity, in Erythrocytes (PMID 37336463)
- vanillin inhibits the reaction [Cadmium Chloride results in decreased 5'-nucleotidase activity], in Erythrocytes (PMID 37336463)
- Cadmium Chloride results in decreased acid phosphatase activity, in Erythrocytes (PMID 37336463)
- vanillin inhibits the reaction [Cadmium Chloride results in decreased acid phosphatase activity], in Erythrocytes (PMID 37336463)
- Cadmium Chloride results in increased actin filament depolymerization, in Sertoli Cells, Cells, Cultured (PMID 24532171)
- Cadmium Chloride results in increased activation of cysteine-type endopeptidase activity, in Pancreas, Cell Line, Tumor (PMID 34905088)
- Cadmium Chloride results in increased activation of protein kinase B activity, in Mammary Glands, Human, Cell Line, Tumor (PMID 26385184)
- Cadmium Chloride results in increased activation of protein kinase B activity, in MCF-7 Cells (PMID 27634459)
- Cadmium Chloride results in increased activation of protein kinase B activity, in HCT116 Cells (PMID 27634459)
- Cadmium Chloride results in increased activation of protein kinase B activity, in Prostate, Cell Line, Tumor (PMID 27634459)
- Cadmium Chloride results in increased activation of protein kinase B activity, in Prostate, Epithelial Cells, Cell Line, Transformed (PMID 33129824)
- RTKI cpd inhibits the reaction [Cadmium Chloride results in increased activation of protein kinase B activity], in Mammary Glands, Human, Cell Line, Tumor (PMID 26385184)
- [Cadmium Chloride results in increased abundance of Cadmium] which affects adenine metabolic process, in Adipocytes, Cells, Cultured (PMID 35301059)
- [[Cadmium Chloride results in increased abundance of Cadmium] which affects adenine metabolic process] which results in decreased abundance of Adenine, in Adipocytes, Cells, Cultured (PMID 35301059)
- [Cadmium Chloride results in increased abundance of Cadmium] which affects alanine metabolic process, in THP-1 Cells, Macrophages (PMID 32917723)
- [[Cadmium Chloride results in increased abundance of Cadmium] which affects alanine metabolic process] which results in increased abundance of Alanine, in THP-1 Cells, Macrophages (PMID 32917723)
- PPARG protein inhibits the reaction [[[Cadmium Chloride results in increased abundance of Cadmium] which affects alanine metabolic process] which results in increased abundance of Alanine], in THP-1 Cells, Macrophages (PMID 32917723)
- ARL6 protein inhibits the reaction [[Cadmium Chloride results in increased abundance of Cadmium] which results in decreased alkaline phosphatase activity], in Bone Marrow, Mesenchymal Stem Cells, Cells, Cultured (PMID 32522577)
- Cadmium Chloride results in decreased alkaline phosphatase activity, in Bone Marrow, Mesenchymal Stem Cells (PMID 34619931)
- [Cadmium Chloride results in increased abundance of Cadmium] which results in decreased alkaline phosphatase activity, in Bone Marrow, Mesenchymal Stem Cells, Cells, Cultured (PMID 32522577)
- Cadmium Chloride results in decreased alpha-tubulin acetylation, in Respiratory Mucosa (PMID 30572105)
- [Cadmium Chloride results in increased abundance of Cadmium] which affects amino acid metabolic process, in Adipocytes, Cells, Cultured (PMID 35301059)
- [[Cadmium Chloride results in increased abundance of Cadmium] which affects amino acid metabolic process] which results in decreased abundance of Alanine, in Adipocytes, Cells, Cultured (PMID 35301059)
- [[Cadmium Chloride results in increased abundance of Cadmium] which affects amino acid metabolic process] which results in decreased abundance of Asparagine, in Adipocytes, Cells, Cultured (PMID 35301059)
- [[Cadmium Chloride results in increased abundance of Cadmium] which affects amino acid metabolic process] which results in decreased abundance of Glutamine, in Adipocytes, Cells, Cultured (PMID 35301059)
- [[Cadmium Chloride results in increased abundance of Cadmium] which affects amino acid metabolic process] which results in decreased abundance of Leucine, in Adipocytes, Cells, Cultured (PMID 35301059)
- [[Cadmium Chloride results in increased abundance of Cadmium] which affects amino acid metabolic process] which results in decreased abundance of Methionine analog, in Adipocytes, Cells, Cultured (PMID 35301059)
- [[Cadmium Chloride results in increased abundance of Cadmium] which affects amino acid metabolic process] which results in decreased abundance of Proline, in Adipocytes, Cells, Cultured (PMID 35301059)
- [[Cadmium Chloride results in increased abundance of Cadmium] which affects amino acid metabolic process] which results in decreased abundance of Tyrosine, in Adipocytes, Cells, Cultured (PMID 35301059)
- [Cadmium Chloride co-treated with vanillin] results in increased AMP deaminase activity, in Erythrocytes (PMID 37336463)
- 2-(2-amino-3-methoxyphenyl)-4H-1-benzopyran-4-one inhibits the reaction [Tetradecanoylphorbol Acetate promotes the reaction [Cadmium Chloride results in increased apoptotic process]], in U937 Cells (PMID 14610070)
- 2-(5-benzo(1,3)dioxol-5-yl-2-tert-butyl-3H-imidazol-4-yl)-6-methylpyridine hydrochloride inhibits the reaction [[Cadmium Chloride results in increased abundance of Cadmium] which results in increased apoptotic process], in Kidney Tubules, Proximal, Cell Line, Transformed (PMID 30804470)
- 4-(5-benzo(1,3)dioxol-5-yl-4-pyridin-2-yl-1H-imidazol-2-yl)benzamide inhibits the reaction [[Cadmium Chloride results in increased abundance of Cadmium] which results in increased apoptotic process], in Kidney Tubules, Proximal, Cell Line, Transformed (PMID 30804470)
- 7-methyl-5-(1-((3-(trifluoromethyl)phenyl)acetyl)-2,3-dihydro-1H-indol-5-yl)-7H-pyrrolo(2,3-d)pyrimidin-4-amine inhibits the reaction [[Cadmium Chloride results in increased abundance of Cadmium] which results in increased apoptotic process], in Hep G2 Cells (PMID 37300854)
- ABCG2 protein inhibits the reaction [Cadmium Chloride results in increased apoptotic process], in HEK293 Cells (PMID 34074729)
- ABCG2 protein mutant form affects the reaction [Cadmium Chloride results in increased apoptotic process], in HEK293 Cells (PMID 34074729)
- Acetylcysteine inhibits the reaction [[Cadmium Chloride results in increased abundance of Cadmium] which results in increased apoptotic process], in Hep G2 Cells (PMID 37300854)
- Acetylcysteine inhibits the reaction [Cadmium Chloride results in increased apoptotic process], in Kidney Tubules, Proximal, Cell Line (PMID 25980575)
- AKT1 protein inhibits the reaction [Cadmium Chloride results in increased apoptotic process], in Kidney Tubules, Proximal, Cell Line, Transformed (PMID 28342888)
- bisindolylmaleimide I inhibits the reaction [Tetradecanoylphorbol Acetate promotes the reaction [Cadmium Chloride results in increased apoptotic process]], in U937 Cells (PMID 14610070)
- Bucladesine inhibits the reaction [Cadmium Chloride results in increased apoptotic process], in U937 Cells (PMID 9344607)
- Buthionine Sulfoximine promotes the reaction [Cadmium Chloride results in increased apoptotic process], in U937 Cells (PMID 14610070)
- Cadmium Chloride promotes the reaction [deoxynivalenol results in increased apoptotic process], in HT29 Cells (PMID 33309878)
- Cadmium Chloride promotes the reaction [Fluorouracil results in increased apoptotic process], in MCF-7 Cells (PMID 23941782)
- [Cadmium Chloride results in increased abundance of Cadmium] which results in increased apoptotic process, in U937 Cells (PMID 28949029)
- [Cadmium Chloride results in increased abundance of Cadmium] which results in increased apoptotic process, in Granulosa Cells, Cell Line, Tumor (PMID 33652105)
- [Cadmium Chloride results in increased abundance of Cadmium] which results in increased apoptotic process, in Placenta, Cell Line, Tumor (PMID 35384129)
- [Cadmium Chloride results in increased abundance of Cadmium] which results in increased apoptotic process, in Hep G2 Cells (PMID 37300854)
- [Cadmium Chloride results in increased abundance of Cadmium] which results in increased apoptotic process, in Kidney Tubules, Proximal, Cell Line, Transformed (PMID 30804470, 35413622)
- [Cadmium Chloride results in increased abundance of Cadmium] which results in increased apoptotic process, in THP-1 Cells, Macrophages (PMID 26370970)
- Cadmium Chloride results in increased apoptotic process, in U937 Cells (PMID 14610070, 9344607, 9454737)
- Cadmium Chloride results in increased apoptotic process, in Kidney Tubules, Proximal, Cell Line (PMID 25980575)
- Cadmium Chloride results in increased apoptotic process, in MCF-7 Cells (PMID 23941782)
- Cadmium Chloride results in increased apoptotic process, in Kidney Tubules, Proximal, Cell Line, Transformed (PMID 28342888)
- Cadmium Chloride results in increased apoptotic process, in HT29 Cells (PMID 33309878)
- Cadmium Chloride results in increased apoptotic process, in Bronchi, Epithelial Cells, Cell Line, Transformed (PMID 30090387)
- Cadmium Chloride results in increased apoptotic process, in HEK293 Cells (PMID 34074729)
- [Colforsin co-treated with Theophylline] inhibits the reaction [Cadmium Chloride results in increased apoptotic process], in U937 Cells (PMID 9344607, 9454737)
- deoxynivalenol promotes the reaction [Cadmium Chloride results in increased apoptotic process], in HT29 Cells (PMID 33309878)
- EIF3I protein affects the reaction [Cadmium Chloride results in increased apoptotic process], in Bronchi, Epithelial Cells, Cell Line, Transformed (PMID 30090387)
- Fenofibrate inhibits the reaction [T0901317 inhibits the reaction [Cadmium Chloride results in increased apoptotic process]], in Kidney Tubules, Proximal, Cell Line (PMID 25980575)
- fenvalerate inhibits the reaction [[Cadmium Chloride results in increased abundance of Cadmium] which results in increased apoptotic process], in U937 Cells (PMID 28949029)
- MIR16-2 mRNA affects the reaction [[Cadmium Chloride results in increased abundance of Cadmium] which results in increased apoptotic process], in Granulosa Cells, Cell Line, Tumor (PMID 33652105)
- MK 2206 affects the reaction [[Cadmium Chloride results in increased abundance of Cadmium] which results in increased apoptotic process], in Kidney Tubules, Proximal, Cell Line, Transformed (PMID 30804470)
- [Sirolimus co-treated with TGFB1 protein] inhibits the reaction [Cadmium Chloride results in increased apoptotic process], in Kidney Tubules, Proximal, Cell Line, Transformed (PMID 28342888)
- [Sodium Selenite results in increased abundance of Selenium] inhibits the reaction [[Cadmium Chloride results in increased abundance of Cadmium] which results in increased apoptotic process], in Placenta, Cell Line, Tumor (PMID 35384129)
- T0901317 inhibits the reaction [Cadmium Chloride results in increased apoptotic process], in Kidney Tubules, Proximal, Cell Line (PMID 25980575)
- Tetradecanoylphorbol Acetate inhibits the reaction [Cadmium Chloride results in increased apoptotic process], in U937 Cells (PMID 14610070)
- Tetradecanoylphorbol Acetate promotes the reaction [Cadmium Chloride results in increased apoptotic process], in U937 Cells (PMID 14610070)
- TGFB1 protein inhibits the reaction [Cadmium Chloride results in increased apoptotic process], in Kidney Tubules, Proximal, Cell Line, Transformed (PMID 28342888)
- TGFB1 protein promotes the reaction [AKT1 protein inhibits the reaction [Cadmium Chloride results in increased apoptotic process]], in Kidney Tubules, Proximal, Cell Line, Transformed (PMID 28342888)
- Acetylcysteine inhibits the reaction [[[Cadmium Chloride results in increased abundance of Cadmium] which affects ATP metabolic process] which results in decreased abundance of Adenosine Triphosphate], in Kidney Tubules, Proximal, Cell Line, Transformed (PMID 35413622)
- [[Cadmium Chloride results in increased abundance of Cadmium] co-treated with [Mercuric Chloride results in increased abundance of Mercury]] promotes the reaction [[[sodium arsenite results in increased abundance of Arsenic] which affects ATP metabolic process] which results in decreased abundance of Adenosine Triphosphate], in Hep G2 Cells, Intracellular Space (PMID 33497711)
- [Cadmium Chloride results in increased abundance of Cadmium] which affects ATP metabolic process, in Hep G2 Cells, Intracellular Space (PMID 33497711)
- [Cadmium Chloride results in increased abundance of Cadmium] which affects ATP metabolic process, in Kidney Tubules, Proximal, Cell Line, Transformed (PMID 35413622)
- [[Cadmium Chloride results in increased abundance of Cadmium] which affects ATP metabolic process] which results in decreased abundance of Adenosine Triphosphate, in Hep G2 Cells, Intracellular Space (PMID 33497711)
- [[Cadmium Chloride results in increased abundance of Cadmium] which affects ATP metabolic process] which results in decreased abundance of Adenosine Triphosphate, in Kidney Tubules, Proximal, Cell Line, Transformed (PMID 35413622)
- [[Cadmium Chloride results in increased abundance of Cadmium] which results in increased autophagosome-lysosome fusion] which results in increased autolysosome, in A549 Cells (PMID 34481905)
- HMGA2 protein affects the reaction [[[Cadmium Chloride results in increased abundance of Cadmium] which results in increased autophagosome-lysosome fusion] which results in increased autolysosome], in A549 Cells (PMID 34481905)
- 3-methyladenine inhibits the reaction [Cadmium Chloride results in increased autophagosome assembly], in A549 Cells, Cytoplasm (PMID 29179951)
- Cadmium Chloride results in increased autophagosome assembly, in A549 Cells, Cytoplasm (PMID 29179951)
- Sirolimus promotes the reaction [Cadmium Chloride results in increased autophagosome assembly], in A549 Cells, Cytoplasm (PMID 29179951)
- 2-aminoethoxydiphenyl borate inhibits the reaction [Cadmium Chloride results in increased autophagosome-lysosome fusion], in Embryo, Mammalian, Liver, Cell Line (PMID 25639782)
- [Cadmium Chloride results in increased abundance of Cadmium] which results in increased autophagosome-lysosome fusion, in A549 Cells (PMID 34481905)
- Cadmium Chloride results in increased autophagosome-lysosome fusion, in Embryo, Mammalian, Liver, Cell Line (PMID 25639782)
- chloroquine diphosphate inhibits the reaction [Cadmium Chloride results in increased autophagosome-lysosome fusion], in Embryo, Mammalian, Liver, Cell Line (PMID 25639782)
- 2-aminoethoxydiphenyl borate inhibits the reaction [Cadmium Chloride results in increased autophagy], in Embryo, Mammalian, Liver, Cell Line (PMID 25639782)
- [Cadmium Chloride results in increased abundance of Cadmium] which results in increased autophagy, in A549 Cells (PMID 36336208)
- [Cadmium Chloride results in increased abundance of Cadmium] which results in increased autophagy, in Embryo, Mammalian, Lung, Fibroblasts, Cell Line (PMID 36336208)
- Cadmium Chloride results in increased autophagy, in Embryo, Mammalian, Liver, Cell Line (PMID 25639782)
- Cadmium Chloride results in increased autophagy, in Kidney Tubules, Proximal, Epithelial Cells, Cell Line (PMID 33127495)
- Cadmium Chloride results in decreased bone mineralization, in Bone Marrow, Mesenchymal Stem Cells (PMID 34619931)
- [Cadmium Chloride results in increased abundance of Cadmium] which results in decreased branching involved in mammary gland duct morphogenesis, in Mammary Glands, Human, Cells, Cultured (PMID 29741670)
- Cadmium Chloride results in increased calmodulin dependent kinase signaling pathway, in Osteoblasts, Cell Line, Tumor (PMID 27558804)
- [Cadmium Chloride results in increased abundance of Cadmium] which affects carboxylic acid metabolic process, in THP-1 Cells, Macrophages (PMID 32917723)
- [[Cadmium Chloride results in increased abundance of Cadmium] which affects carboxylic acid metabolic process] which results in increased abundance of 3-phosphoglycerate, in THP-1 Cells, Macrophages (PMID 32917723)
- [[Cadmium Chloride results in increased abundance of Cadmium] which affects carboxylic acid metabolic process] which results in increased abundance of Phosphoenolpyruvate, in THP-1 Cells, Macrophages (PMID 32917723)
- PPARG protein inhibits the reaction [[[Cadmium Chloride results in increased abundance of Cadmium] which affects carboxylic acid metabolic process] which results in increased abundance of 3-phosphoglycerate], in THP-1 Cells, Macrophages (PMID 32917723)
- [Cadmium Chloride results in increased abundance of Cadmium] which results in increased cell-cell adhesion, in Bronchi, Epithelial Cells, Cell Line, Transformed (PMID 36671501)
- [Cadmium Chloride results in increased abundance of Cadmium] which results in increased cell-cell adhesion, in HEK293 Cells (PMID 36671501)
- Cadmium Chloride results in decreased cell-cell junction maintenance, in Caco-2 Cells (PMID 25882684)
- [Cadmium Chloride results in increased abundance of Cadmium] which results in decreased cell-cell signaling, in Prostate, Epithelial Cells, Cell Line (PMID 28176351)
- GJA1 protein affects the reaction [[Cadmium Chloride results in increased abundance of Cadmium] which results in decreased cell-cell signaling], in Prostate, Epithelial Cells, Cell Line (PMID 28176351)
- Acetylcysteine inhibits the reaction [[Cadmium Chloride results in increased abundance of Cadmium] which results in increased cell chemotaxis], in PC-3 Cells (PMID 34687772)
- Acetylcysteine inhibits the reaction [[Cadmium Chloride results in increased abundance of Cadmium] which results in increased cell chemotaxis], in Prostate, Cell Line, Tumor (PMID 34687772)
- ATG5 protein affects the reaction [[Cadmium Chloride results in increased abundance of Cadmium] which results in increased cell chemotaxis], in Tongue, Epithelial Cells, Cell Line, Tumor (PMID 31319114)
- [Cadmium Chloride results in increased abundance of Cadmium] which results in decreased cell chemotaxis, in Placenta, Trophoblasts, Cell Line (PMID 33422613)
- [Cadmium Chloride results in increased abundance of Cadmium] which results in increased cell chemotaxis, in Tongue, Epithelial Cells, Cell Line, Tumor (PMID 31319114)
- [Cadmium Chloride results in increased abundance of Cadmium] which results in increased cell chemotaxis, in PC-3 Cells (PMID 34687772)
- [Cadmium Chloride results in increased abundance of Cadmium] which results in increased cell chemotaxis, in Prostate, Cell Line, Tumor (PMID 34687772)
- Cadmium Chloride results in increased cell chemotaxis, in Bronchi, Epithelial Cells, Cell Line, Transformed (PMID 30090387)
- EIF3I protein affects the reaction [Cadmium Chloride results in increased cell chemotaxis], in Bronchi, Epithelial Cells, Cell Line, Transformed (PMID 30090387)
- 2-(4-morpholinyl)-8-phenyl-4H-1-benzopyran-4-one inhibits the reaction [Cadmium Chloride results in increased cell death], in Kidney Tubules, Proximal, Epithelial Cells, Cell Line (PMID 25118938)
- Acetylcysteine inhibits the reaction [Cadmium Chloride results in increased cell death], in Amnion, Cells, Cultured (PMID 9545559)
- [Benzo(a)pyrene co-treated with Cadmium Chloride co-treated with lead acetate co-treated with sodium arsenite] results in increased cell death, in Hep G2 Cells (PMID 29502740)
- [Benzo(a)pyrene co-treated with Cadmium Chloride co-treated with lead acetate] results in increased cell death, in Hep G2 Cells (PMID 29502740)
- [Benzo(a)pyrene co-treated with Cadmium Chloride co-treated with sodium arsenite] results in increased cell death, in Hep G2 Cells (PMID 29502740)
- [Benzo(a)pyrene co-treated with Cadmium Chloride] results in increased cell death, in Hep G2 Cells (PMID 29502740)
- Buthionine Sulfoximine promotes the reaction [Cadmium Chloride results in increased cell death], in K562 Cells (PMID 21497582)
- [Cadmium Chloride results in increased abundance of Cadmium] which results in increased cell death, in Hep G2 Cells (PMID 33497711)
- Cadmium Chloride results in increased cell death, in Colon, Epithelial Cells, Cell Line, Tumor (PMID 24518829)
- Cadmium Chloride results in increased cell death, in Kidney Tubules, Proximal, Epithelial Cells, Cell Line (PMID 25118938, 30796460)
- Cadmium Chloride results in increased cell death, in Amnion, Cells, Cultured (PMID 9545559)
- Cadmium Chloride results in increased cell death, in K562 Cells (PMID 21497582)
- Cadmium Chloride results in increased cell death, in Kidney Tubules, Proximal, Cell Line (PMID 26558471)
- Cadmium Chloride results in increased cell death, in B-Lymphocytes, Cell Line, Tumor (PMID 27647474)
- Cadmium Chloride results in increased cell death, in Hep G2 Cells (PMID 28390674, 28802572, 39933616)
- Cadmium Chloride results in increased cell death, in HEK293 Cells (PMID 28747609)
- Cadmium Chloride results in increased cell death, in Liver, Cell Line (PMID 26865462)
- Cadmium Chloride results in increased cell death, in Neurons, Cell Line, Tumor (PMID 29408665)
- [Copper Sulfate co-treated with manganese chloride co-treated with Zinc Sulfate co-treated with lead acetate co-treated with Cadmium Chloride co-treated with methylmercuric chloride co-treated with nickel chloride co-treated with Zinc Sulfate] results in increased cell death, in Liver, Cell Line (PMID 26865462)
- JAG1 mutant form inhibits the reaction [Cadmium Chloride results in increased cell death], in Kidney Tubules, Proximal, Epithelial Cells, Cell Line (PMID 25118938)
- JAG2 mutant form inhibits the reaction [Cadmium Chloride results in increased cell death], in Kidney Tubules, Proximal, Epithelial Cells, Cell Line (PMID 25118938)
- [methylmercuric chloride co-treated with Cadmium Chloride co-treated with lead acetate co-treated with nickel chloride] results in increased cell death, in Liver, Cell Line (PMID 26865462)
- [methylmercuric chloride co-treated with Cadmium Chloride co-treated with lead acetate] results in increased cell death, in Liver, Cell Line (PMID 26865462)
- MK 2206 inhibits the reaction [Cadmium Chloride results in increased cell death], in Kidney Tubules, Proximal, Epithelial Cells, Cell Line (PMID 25118938)
- [nickel chloride co-treated with Cadmium Chloride] results in increased cell death, in Liver, Cell Line (PMID 26865462)
- N-(N-(3,5-difluorophenacetyl)alanyl)phenylglycine tert-butyl ester inhibits the reaction [Cadmium Chloride results in increased cell death], in Kidney Tubules, Proximal, Epithelial Cells, Cell Line (PMID 25118938)
- NOTCH1 mutant form inhibits the reaction [Cadmium Chloride results in increased cell death], in Kidney Tubules, Proximal, Epithelial Cells, Cell Line (PMID 25118938)
- pifithrin inhibits the reaction [Cadmium Chloride results in increased cell death], in Kidney Tubules, Proximal, Epithelial Cells, Cell Line (PMID 25118938)
- [Potassium Dichromate co-treated with Cadmium Chloride co-treated with nickel chloride co-treated with lead acetate co-treated with Zinc Sulfate co-treated with Copper Sulfate co-treated with manganese chloride] results in increased cell death, in Liver, Cell Line (PMID 26865462)
